MNXR200914: reaction in the MetaNetX namespace

Reaction: 1-(9Z,12Z)-octadecadienoyl-sn-glycero-3-phosphocholine (MNXM1107799) + 1-(9Z)-octadecenoyl-2-(9Z,12Z)-octadecadienoyl-sn-glycero-3-phosphocholine (MNXM7973) = 1,2-di-(9Z,12Z-octadecadienoyl)-sn-glycero-3-phosphocholine (MNXM6595) + 1-(9Z-octadecenoyl)-sn-glycero-3-phosphocholine (MNXM728252)
Mass and charge balanced.
Compounds:
- 1-(9Z,12Z)-octadecadienoyl-sn-glycero-3-phosphocholine (MNXM1107799; chebi:28733), C26H50NO7P, charge 0, SMILES CCCCC/C=C\C/C=C\CCCCCCCC(=O)OC[C@@H](O)COP(=O)([O-])OCC[N+](C)(C)C
- 1-(9Z)-octadecenoyl-2-(9Z,12Z)-octadecadienoyl-sn-glycero-3-phosphocholine (MNXM7973; chebi:74670), C44H82NO8P, charge 0, SMILES CCCCC/C=C\C/C=C\CCCCCCCC(=O)O[C@H](COC(=O)CCCCCCC/C=C\CCCCCCCC)COP(=O)([O-])OCC[N+](C)(C)C
- 1,2-di-(9Z,12Z-octadecadienoyl)-sn-glycero-3-phosphocholine (MNXM6595; chebi:42027), C44H80NO8P, charge 0, SMILES CCCCC/C=C\C/C=C\CCCCCCCC(=O)OC[C@H](COP(=O)([O-])OCC[N+](C)(C)C)OC(=O)CCCCCCC/C=C\C/C=C\CCCCC
- 1-(9Z-octadecenoyl)-sn-glycero-3-phosphocholine (MNXM728252; chebi:28610), C26H52NO7P, charge 0, SMILES CCCCCCCC/C=C\CCCCCCCC(=O)OC[C@@H](O)COP(=O)([O-])OCC[N+](C)(C)C

The same reaction in each source database:
- Rhea 67432: 1,2-di-(9Z,12Z-octadecadienoyl)-sn-glycero-3-phosphocholine + 1-(9Z-octadecenoyl)-sn-glycero-3-phosphocholine = 1-(9Z)-octadecenoyl-2-(9Z,12Z)-octadecadienoyl-sn-glycero-3-phosphocholine + 1-(9Z,12Z)-octadecadienoyl-sn-glycero-3-phosphocholine
